Regulon: Zur regulon
Species: Colwellia psychrerythraea 34H
Database: RegPrecise 3
Biological process: Zinc homeostasis
Effector: Zinc ion, (Zn2+)
Regulator family: FUR
Regulator locus tag: CPS_0412
Regulog: Zur - Alteromonadales
Regulator type: Transcription factor
Regulation mode: repressor
Size: 4 genes in 4 operons
Method: comparative genomics reconstruction; positions are relative to the first gene's start codon

Regulated operons:
- PF11736. Site: TTTATGTTATGTTATAACATTGA at -60 (score 5.9). Genes: PF11736 (CPS_1814): lipoprotein, putative.
- PF11751. Site: TACTTGTTATAGTATAACACTTA at -191 (score 5.3). Genes: PF11751 (CPS_4490): Putative exported protein.
- omr1. Sites: ATAATGTGATAATATAACATTAT at -194 (score 6.4); AAATTGTTACATTATCACATTGG at -169 (score 5.5). Genes: omr1 (CPS_1902): Zinc-regulated outer membrane receptor.
- PF03203. Site: CTAATGTTATATTATATCAATTG at -94 (score 6). Genes: PF03203 (CPS_0396): MerC-like membrane protein.
